ADP-D-glycero-beta-D-manno-heptose + L-seryl-[protein] = O-(D-glycero-alpha-D-manno-heptosyl)-L-seryl-[protein] + ADP + H(+)
Rhea reaction RHEA:75903

Left side:
- ADP-D-glycero-beta-D-manno-heptose [ADP-D-glycero-β-D-manno-heptose(2−)]: CHEBI:59967; formula C17H25N5O16P2, charge -2; SMILES Nc1ncnc2c1ncn2[C@@H]1O[C@H](COP(=O)([O-])OP(=O)([O-])O[C@@H]2O[C@H]([C@H](O)CO)[C@@H](O)[C@H](O)[C@@H]2O)[C@@H](O)[C@H]1O
- L-seryl-[protein]: GENERIC:9863; reactive part L-serine residue (CHEBI:29999)
Right side:
- O-(D-glycero-alpha-D-manno-heptosyl)-L-seryl-[protein]: GENERIC:18605; reactive part O-(D-glycero-alpha-D-manno-heptosyl)-L-serine residue (CHEBI:194481)
- ADP [ADP(3−)]: CHEBI:456216; formula C10H12N5O10P2, charge -3; SMILES Nc1ncnc2c1ncn2[C@@H]1O[C@H](COP(=O)([O-])OP(=O)([O-])[O-])[C@@H](O)[C@H]1O
- H(+) [hydron]: CHEBI:15378; formula H, charge 1; SMILES [H+]
Reaction SMILES (left to right): [H][C@]1([C@H](O)CO)O[C@@H](OP(=O)([O-])OP(=O)([O-])OC[C@H]2O[C@@H](N3C=NC4=C(N)N=CN=C43)[C@H](O)[C@@H]2O)[C@@H](O)[C@@H](O)[C@@H]1O.*N[C@@H](CO)C(*)=O>>*N[C@@H](CO[C@H]1O[C@]([H])([C@H](O)CO)[C@@H](O)[C@H](O)[C@@H]1O)C(*)=O.NC1=NC=NC2=C1N=CN2[C@@H]1O[C@H](COP(=O)([O-])OP(=O)([O-])[O-])[C@@H](O)[C@H]1O.[H+]
Status: approved, chemically balanced.

Enzymes curated in Swiss-Prot (3 proteins, 3 organisms):
- Escherichia coli: aah, Autotransporter heptosyltransferase Aah (Q93K96; physiological direction left-to-right; experimental; PMID:25211077, PMID:25310236, PMID:11442838)
- Escherichia coli O78:H11 (strain H10407 / ETEC): tibC, Autotransporter heptosyltransferase TibC (Q9S4K6; experimental; PMID:25310236)
- Citrobacter rodentium (strain ICC168) (Citrobacter freundii biotype 4280): ROD_p1111, Autotransporter heptosyltransferase BAHTCr (D2TV87; physiological direction left-to-right; curator inference; PMID:25211077)

Literature: PMID:25211077, PMID:25310236
